Caption: Catabolic pathways of the aromatic amino acids phenylalanine and tyrosine for the production of benzaldehyde (A). Catabolic pathway of the branched chain amino acid leucine for the production of 3-methylbutanol (B). Diacetyl and acetoin synthesis from pyruvate (C).
Paper: Comparative Genomics of Lactobacillus acidipiscis ACA-DC 1533 Isolated From Traditional Greek Kopanisti Cheese Against Species Within the Lactobacillus salivarius Clade. Maria Kazou, et al. Front Microbiol. 2018;9:1244. PMC6004923, FIGURE 8
Pathway figure: Catabolic pathways of the aromatic amino acids phenylalanine and tyrosine for the production of benzaldehyde (A)
